Sophorose (cpd05168) in ModelSEED biochemistry

formula C12H22O11, charge 0, mass 342.0; SMILES OC[C@H]1O[C@@H](O[C@H]2C(O)O[C@H](CO)[C@@H](O)[C@@H]2O)[C@H](O)[C@@H](O)[C@@H]1O; InChIKey HIWPGCMGAMJNRG-RTPHMHGBSA-N

Synonyms: 2-O-beta-D-Glucopyranosyl-D-glucopyranose; 2-O-beta-D-Glucopyranosyl-D-glucose; 2-O-beta-D-Glucopyranosyl-beta-D-glucopyranose; 2-O-beta-D-glucopyranosyl-D-glucopyranose; 2-O-beta-D-glucopyranosyl-D-glucose; 2-O-beta-D-glucopyranosyl-beta-D-glucopyranose; alpha-Sophorose; beta-D-Glc-(1->2)-D-Glc

KEGG C08250; MetaCyc CPD-13242; ChEBI 1230

Formed in:
- H2O + [(1->2)-beta-D-glucosyl](n) <=> Sophorose + [(1->2)-beta-D-glucosyl](n-2) (rxn55248)
- H2O + beta-(1->2)-glucopentaose <=> Sophorose + beta-(1->2)-glucotriose (rxn57955)
- H2O => Sophorose (rxn59714)
- H2O + beta-(1->2)-glucotetraose <=> 2 Sophorose (rxn60476)